iECW_1372: Glutamate Metabolism
Organism: Escherichia coli W
5 reactions and 9 genes.

1. Glutaminase, EC 6.3.5.2, 4.3.3.6, 6.3.5.5, 1.4.7.1, 6.3.5.4, 3.5.1.2, 6.3.4.2, 1.4.1.13, 3.5.1.38
   L-Glutamine + H2O → L-Glutamate + Ammonium  (periplasm)
   Genes: ansB [ECW_m3215]

2. Glutamine synthetase, EC 6.3.1.2
   ATP + L-Glutamate + Ammonium → ADP + L-Glutamine + H+ + Phosphate  (cytosol)
   Genes: glnA [ECW_m4174] or puuA [ECW_m1393]

3. Glutaminase, EC 6.3.5.2, 4.3.3.6, 6.3.5.5, 1.4.7.1, 6.3.5.4, 3.5.1.2, 6.3.4.2, 1.4.1.13, 3.5.1.38
   L-Glutamine + H2O → L-Glutamate + Ammonium  (cytosol)
   Genes: pabB [ECW_m1982] or ybaS [ECW_m0558] or yneH [ECW_m1653]

4. Glutamate dehydrogenase (NADP), EC 1.4.1.13, 1.4.1.3, 1.4.1.4
   L-Glutamate + H2O + Nicotinamide adenine dinucleotide phosphate ⇌ 2-Oxoglutarate + H+ + Nicotinamide adenine dinucleotide phosphate - reduced + Ammonium  (cytosol)
   Genes: gdhA [ECW_m1930]

5. Glutamate synthase (NADPH), EC 1.4.1.13
   2-Oxoglutarate + L-Glutamine + H+ + Nicotinamide adenine dinucleotide phosphate - reduced → 2 L-Glutamate + Nicotinamide adenine dinucleotide phosphate  (cytosol)
   Genes: gltB [ECW_m3485] and gltD [ECW_m3486]

Genes: glnA, puuA, gdhA, pabB, ybaS, yneH, ansB, gltB, gltD